RANBP2 (Homo sapiens): relations recorded in Comparative Toxicogenomics Database
Gene-to-gene relations here were derived automatically, often by joining two papers through a shared chemical. They need not mean that one gene acts on the other.

RANBP2 has its state changed by OGA.
RANBP2 is affected by 3-methylcholanthrene [PMID 20348232]; 5-azacytidine [PMID 19194470]; Bisphenol B [PMID 34186270]; FR900359 [PMID 37730182]; Resveratrol [PMID 23557933]; Rosiglitazone [PMID 20847119]; Selenium [PMID 19244175]; Vitamin E [PMID 19244175]; aflatoxin B1 [PMID 30157460]; all-trans-retinoic acid [PMID 33167477]; benzo[a]pyrene diol epoxide I [PMID 19150397, 20018196]; cadmium atom [PMID 35301059]; caffeine [PMID 35688186]; cisplatin [PMID 21858171]; cobalt dichloride [PMID 19376846]; coumarin [PMID 35688186]; cyclosporin A [PMID 25562108]; enzyme inhibitor [PMID 23301498]; ivermectin [PMID 32959892]; methylmercury chloride [PMID 28001369]; paracetamol [PMID 21420995, 33387578]; perfluorooctane-1-sulfonic acid [PMID 27153767]; pioglitazone [PMID 20847119]; piroxicam [PMID 21858171]; ribonucleotide.
RANBP2 is affected by tert-butyl hydroperoxide [PMID 20847119]; testosterone [PMID 33359661]; testosterone enanthate [PMID 17440010]; tetrahydropalmatine [PMID 20109541]; troglitazone [PMID 20847119]; valproic acid [PMID 23179753, 25979313, 29154799]; vorinostat [PMID 27188386].
RANBP2 is in a complex with AHR.